EC 1.14.14.154: sterol 14alpha-demethylase (BRENDA) (part 3 of 8)
Reaction: a 14alpha-formylsteroid + [reduced NADPH-hemoprotein reductase] + O2 = a DELTA14-steroid + formate + [oxidized NADPH-hemoprotein reductase] + H2O

Cools, H.J.; Fraaije, B.A.; Kim, S.H.; Lucas, J.A. Impact of changes in the target P450 CYP51 enzyme associated with altered triazole-sensitivity in fungal pathogens of cereal crops (2006), Biochem. Soc. Trans., 34, 1219-1222.
Organisms: Blumeria graminis, Candida albicans, Oculimacula acuformis, Oculimacula yallundae, Zymoseptoria tritici
Protein: f. sp. hordei or f. sp. tritici, barley or wheat powdery mildew, gene CYP51 [Blumeria graminis]; syn. Tapesia acuformis, cereal eyespot fungi, gene CYP51 [Oculimacula acuformis]; syn. Tapesia yallundae, cereal eyespot fungi, gene CYP51 [Oculimacula yallundae]; septoria leaf blotch fungus [Zymoseptoria tritici]
Substrates and products: residues Ile381 and Leu321 are involved in substrate recognition [Zymoseptoria tritici]
Inhibitors (-): azole (the organism shows reduced azole-sensitivity) [Zymoseptoria tritici]; epoxiconazole [Zymoseptoria tritici]; imidazoles [Oculimacula acuformis, Oculimacula yallundae]; the enzyme is highly resistant to triadimenol [Blumeria graminis]; Oculimacula acuformis is intrinsically resistant to triazoles and sensitive to imidazoles [Oculimacula acuformis]; Prochloraz [Oculimacula yallundae]; prothioconazole [Zymoseptoria tritici]; tebuconazole [Zymoseptoria tritici]; triazole [Blumeria graminis]; triazole (sensitive and resistant variants of CYP51A1, mutations lead to alterations in the enzyme as drug target, primary determinants of triazole resistance, overview) [Candida albicans]; triazoles [Oculimacula yallundae, Zymoseptoria tritici]
Variants: F180L (the naturally occuring mutation is responsible for the resistance to triazoles) [Oculimacula acuformis]; I381V (the naturally occuring mutation causes resistance against triazole inhibitors epoxiconazole and tebuconazole) [Zymoseptoria tritici]; the enzyme shows a number of polymorphisms at the amino acid level [Oculimacula yallundae, Oculimacula acuformis]; Y136F (a naturally occuring mutation in both wheat and barley powdery mildew that leads to resistance or low sensitivity against triazole) [Blumeria graminis]; Y136F/K147Q (a naturally occuring double mutation in barley powdery mildew that leads to high resistance against triazole) [Blumeria graminis]; Y137F (the naturally occuring mutation does not affect triazole sensitivity) [Zymoseptoria tritici]
Application: agriculture (the enzyme is a target for antifungal inhibitors in protection of crops against fungal pathogens) [Oculimacula yallundae, Blumeria graminis, Oculimacula acuformis, Zymoseptoria tritici]; medicine (the enzyme is a target for antifungal inhibitors) [Candida albicans]
Names used: CYP51 [Candida albicans, Oculimacula yallundae, Blumeria graminis, Oculimacula acuformis, Zymoseptoria tritici]; cytochrome P450 sterol 14alpha-demethylase [Candida albicans]

McLean, K.J.; Warman, A.J.; Seward, H.E.; Marshall, K.R.; Girvan, H.M.; Cheesman, M.R.; Waterman, M.R.; Munro, A.W. Biophysical characterization of the sterol demethylase P450 from Mycobacterium tuberculosis, its cognate ferredoxin, and their interactions (2006), Biochemistry, 45, 8427-8443.
Organisms: Mycobacterium tuberculosis
Protein: gene RV0764c
Reaction and mechanism: a 14alpha-methylsteroid + 3 [reduced NADPH-hemoprotein reductase] + 3 O2 = a DELTA14-steroid + formate + 3 [oxidized NADPH-hemoprotein reductase] + 4 H2O (heme iron reduction as a rate-limiting step)
Substrates and products: 2-phenylimidazole + [reduced NADPH-hemoprotein reductase] + O2 -> ? (2-phenylimidazole binding causes thermally induced alterations in CYP51 active site structure and/or binding modes for the small ligand); estriol + [reduced NADPH-hemoprotein reductase] + O2 -> ?; P420 formation process with protonation of Cys394 and structure by binding of CO to P450, overview
Cofactors: Ferredoxin (Fdx binds a [3Fe-4S] iron-sulfur cluster, encoded by gene RV0763c adejacent to the gene encoding the enzyme)
Metals and ions: Iron (cysteinate- and aqua-ligated heme iron, P450 formation involves residue Cys394, Cys 394 thiol is deprotonated to thiolate in the ferric form, and ferredoxin-bound [3Fe-4S] iron-sulfur cluster)
Inhibitors (-): 1-phenylimidazole (heme iron-coordinating inhibitor); 4-phenylimidazole (heme iron-coordinating inhibitor); clotrimazole; econazole; fluconazole; ketoconazole; miconazole
KM: steady-state kinetic and thermodynamic analysis
Subunits: detailed spectroscopic structure analysis of enzyme with bound ligands, overview
pH optimum: 7.5 (assay at)
Thermal stability: thermal inactivation kinetics
Stability: the P450 form is stabilized by estriol
Cloning: gene RV0764c, coexpression with ferredoxin in Escherichia coli strain HMS174 (DE3)
Purification: recombinant enzyme from Escherichia coli strain HMS174 (DE3) by two different steps of anion exchange chromatography and hydroxyapaptite chromatography to homogeneity
Names used: CYP51; the enzyme belongs to the sterol demethylase family; sterol demethylase P450

Ott, R.G.; Athenstaedt, K.; Hrastnik, C.; Leitner, E.; Bergler, H.; Daum, G. Flux of sterol intermediates in a yeast strain deleted of the lanosterol C-14 demethylase Erg11p (2005), Biochim. Biophys. Acta, 1735, 111-118.
Organisms: Saccharomyces cerevisiae, Saccharomyces cerevisiae FY1679
Natural substrates and products: lanosterol + [reduced NADPH-hemoprotein reductase] + O2 -> 4,4-dimethylcholesta-8,14,24-trienol + formate + [oxidized NADPH-hemoprotein reductase] + H2O (deletion of the enzyme is lethal) [Saccharomyces cerevisiae, Saccharomyces cerevisiae FY1679]
Substrates and products: lanosterol + [reduced NADPH-hemoprotein reductase] + O2 -> 4,4-dimethylcholesta-8,14,24-trienol + formate + [oxidized NADPH-hemoprotein reductase] + H2O [Saccharomyces cerevisiae, Saccharomyces cerevisiae FY1679]
Localisation: endoplasmic reticulum (distribution of Erg proteins between endoplasmic reticulum and liquid particles in wild-type and DELTAerg11-DELTAerg3 mutant, overview) [Saccharomyces cerevisiae]; membrane [Saccharomyces cerevisiae]
Variants: construction of a deletion mutant strain DELTAerg11, the defect is lethal, but mutants survive in a DELTAerg3 background, erg11/erg3 mutant lacks ergosterol but compensates the lack, sterol distrubution is altered, mutant sterol composition and phenotype, overview [Saccharomyces cerevisiae]
Cloning: expression of N-terminally GFP-tagged enzyme in strain FYN8 under control of the GAL1 promoter [Saccharomyces cerevisiae]
Names used: Erg11p [Saccharomyces cerevisiae]; lanosterol C-14 demethylase [Saccharomyces cerevisiae]

Lepesheva, G.I.; Waterman, M.R. Sterol 14alpha-demethylase cytochrome P 450 (CYP51), a P450 in all biological kingdoms (2007), Biochim. Biophys. Acta, 1770, 467-477.
Organisms: Candida albicans, Homo sapiens, Methylococcus capsulatus, Mycobacterium tuberculosis, Mycolicibacterium smegmatis, Rattus norvegicus, Saccharomyces cerevisiae, Sorghum bicolor, Trypanosoma brucei, Trypanosoma cruzi, Ustilago maydis
Natural substrates and products: 24,25-dihydrolanosterol + [reduced NADPH-hemoprotein reductase] + O2 -> ? (the enzyme is involved in ergosterol and cholesterol biosynthesis) [Homo sapiens, Rattus norvegicus, Saccharomyces cerevisiae, Mycobacterium tuberculosis, Candida albicans]; 24-methylenedihydrolanosterol + [reduced NADPH-hemoprotein reductase] + O2 -> ? (the enzyme is involved in functional sterol, ergosterol, and sitosterol biosynthesis) [Mycobacterium tuberculosis, Trypanosoma cruzi, Ustilago maydis]; lanosterol + [reduced NADPH-hemoprotein reductase] + O2 -> ? [Saccharomyces cerevisiae]; lanosterol + [reduced NADPH-hemoprotein reductase] + O2 -> ? (the enzyme is involved in ergosterol and cholesterol biosynthesis) [Homo sapiens, Rattus norvegicus, Mycolicibacterium smegmatis, Mycobacterium tuberculosis, Candida albicans, Methylococcus capsulatus]; norlanosterol + [reduced NADPH-hemoprotein reductase] + O2 -> ? (the enzyme is involved in functional sterol, ergosterol, and sitosterol biosynthesis) [Trypanosoma brucei, Mycobacterium tuberculosis, Trypanosoma cruzi]; obtusifoliol + [reduced NADPH-hemoprotein reductase] + O2 -> 4alpha-methyl-5alpha-ergost-8,14,24(28)-trien-3beta-ol + formate + [oxidized NADPH-hemoprotein reductase] + H2O (the enzyme is involved in functional sterol, ergosterol, and sitosterol biosynthesis) [Trypanosoma brucei, Mycobacterium tuberculosis, Trypanosoma cruzi, Sorghum bicolor]
Substrates and products: 24,25-dihydrolanosterol + [reduced NADPH-hemoprotein reductase] + O2 -> ? [Homo sapiens, Rattus norvegicus, Saccharomyces cerevisiae, Mycobacterium tuberculosis, Trypanosoma cruzi, Candida albicans]; 24-methylenedihydrolanosterol + [reduced NADPH-hemoprotein reductase] + O2 -> ? [Homo sapiens, Saccharomyces cerevisiae, Mycobacterium tuberculosis, Trypanosoma cruzi, Candida albicans, Ustilago maydis]; lanosterol + [reduced NADPH-hemoprotein reductase] + O2 -> ? [Homo sapiens, Rattus norvegicus, Mycolicibacterium smegmatis, Mycobacterium tuberculosis, Trypanosoma cruzi, Candida albicans, Methylococcus capsulatus]; poor activity with lanosterol, 24,25-dihydrolanosterol, and 24-methylenedihydrolanosterol, the regio- and stereospecific 14alpha-demethylation CYP51 reaction proceeds in three steps, each requiring one molecule of oxygen and two NADPH-derived reducing equivalents, via 14alpha-carboxyalcohol and 14alpha-carboxyaldehyde intermediates, cleavage of the the C-C bond by radical or Bayer-Villiger mechanism, DELTA14,15 double bond introduction into the sterol core [Trypanosoma brucei, Sorghum bicolor]; the regio- and stereospecific 14alpha-demethylation CYP51 reaction proceeds in three steps, each requiring one molecule of oxygen and two NADPH-derived reducing equivalents, via 14alpha-carboxyalcohol and 14alpha-carboxyaldehyde intermediates, cleavage of the the C-C bond by radical or Bayer-Villiger mechanism, DELTA14,15 double bond introduction into the sterol core [Homo sapiens, Rattus norvegicus, Saccharomyces cerevisiae, Mycolicibacterium smegmatis, Mycobacterium tuberculosis, Trypanosoma cruzi, Candida albicans, Methylococcus capsulatus, Ustilago maydis]; norlanosterol + [reduced NADPH-hemoprotein reductase] + O2 -> ? [Homo sapiens, Trypanosoma brucei, Mycobacterium tuberculosis, Candida albicans, Sorghum bicolor]; norlanosterol + [reduced NADPH-hemoprotein reductase] + O2 -> ? (low activity) [Trypanosoma cruzi]; obtusifoliol + [reduced NADPH-hemoprotein reductase] + O2 -> 4alpha-methyl-5alpha-ergost-8,14,24(28)-trien-3beta-ol + formate + [oxidized NADPH-hemoprotein reductase] + H2O [Homo sapiens, Trypanosoma brucei, Sorghum bicolor]; obtusifoliol + [reduced NADPH-hemoprotein reductase] + O2 -> 4alpha-methyl-5alpha-ergost-8,14,24(28)-trien-3beta-ol + formate + [oxidized NADPH-hemoprotein reductase] + H2O (low activity) [Trypanosoma cruzi]; obtusifoliol + [reduced NADPH-hemoprotein reductase] + O2 -> 4alpha-methyl-5alpha-ergost-8,14,24(28)-trien-3beta-ol + formate + [oxidized NADPH-hemoprotein reductase] + H2O (preferred substrate) [Mycobacterium tuberculosis, Candida albicans]
Cofactors: Ferredoxin (a ferredoxin-bound enzyme) [Methylococcus capsulatus]
Inhibitors (-): 14alpha-amino-lanosterol [Candida albicans, Trypanosoma cruzi]; 15-hydroxy-lanosterol [Homo sapiens]; 15-keto-lanosterol [Homo sapiens]; 26-oxo-lanosterol [Homo sapiens]; 7-oxo-lanosterol [Homo sapiens]; imidazole inhibitors [Candida albicans, Homo sapiens, Methylococcus capsulatus, Mycobacterium tuberculosis, Mycolicibacterium smegmatis, Rattus norvegicus, Saccharomyces cerevisiae, Sorghum bicolor, Trypanosoma brucei, Trypanosoma cruzi, Ustilago maydis]; 14alpha-carboaldehyde reaction intermediates are effective in competitive enzyme inhibition and as hypocholesterolemic agents [Homo sapiens]; triazole inhibitors [Candida albicans, Homo sapiens, Methylococcus capsulatus, Mycobacterium tuberculosis, Mycolicibacterium smegmatis, Rattus norvegicus, Saccharomyces cerevisiae, Sorghum bicolor, Trypanosoma brucei, Trypanosoma cruzi, Ustilago maydis]
Specific activity: substrate specificity [Homo sapiens, Rattus norvegicus, Saccharomyces cerevisiae, Mycolicibacterium smegmatis, Trypanosoma brucei, Mycobacterium tuberculosis, Trypanosoma cruzi, Candida albicans, Sorghum bicolor, Methylococcus capsulatus, Ustilago maydis]
Localisation: microsome [Homo sapiens, Rattus norvegicus, Saccharomyces cerevisiae, Trypanosoma brucei, Trypanosoma cruzi, Candida albicans, Sorghum bicolor, Ustilago maydis]; soluble [Mycolicibacterium smegmatis, Mycobacterium tuberculosis, Methylococcus capsulatus]
Subunits: comparison of CYP51 family enzyme structures, overview [Homo sapiens, Rattus norvegicus, Saccharomyces cerevisiae, Mycolicibacterium smegmatis, Trypanosoma brucei, Mycobacterium tuberculosis, Trypanosoma cruzi, Candida albicans, Sorghum bicolor, Methylococcus capsulatus, Ustilago maydis]
Cloning: sequence comparison, phylogenetic analysis, heterologous overexpression [Homo sapiens, Rattus norvegicus, Saccharomyces cerevisiae, Mycolicibacterium smegmatis, Trypanosoma brucei, Mycobacterium tuberculosis, Trypanosoma cruzi, Candida albicans, Sorghum bicolor, Methylococcus capsulatus, Ustilago maydis]
Names used: CYP51 [Homo sapiens, Rattus norvegicus, Saccharomyces cerevisiae, Mycolicibacterium smegmatis, Trypanosoma brucei, Mycobacterium tuberculosis, Trypanosoma cruzi, Candida albicans, Sorghum bicolor, Methylococcus capsulatus, Ustilago maydis]; the enzyme belongs to the CYP51 family [Homo sapiens, Rattus norvegicus, Saccharomyces cerevisiae, Mycolicibacterium smegmatis, Trypanosoma brucei, Mycobacterium tuberculosis, Trypanosoma cruzi, Candida albicans, Sorghum bicolor, Methylococcus capsulatus, Ustilago maydis]; sterol 14alpha-demethylase cytochrome P 450 [Homo sapiens, Rattus norvegicus, Saccharomyces cerevisiae, Mycolicibacterium smegmatis, Trypanosoma brucei, Mycobacterium tuberculosis, Trypanosoma cruzi, Candida albicans, Sorghum bicolor, Methylococcus capsulatus, Ustilago maydis]

Zhu, J.; Lu, J.; Zhou, Y.; Li, Y.; Cheng, J.; Zheng, C. Design, synthesis, and antifungal activities in vitro of novel tetrahydroisoquinoline compounds based on the structure of lanosterol 14alpha-demethylase (CYP51) of fungi (2006), Bioorg. Med. Chem. Lett., 16, 5285-5289.
Organisms: Aspergillus fumigatus, Candida albicans, Candida parapsilosis, Cryptococcus neoformans, Microsporum canis, Trichophyton rubrum
Reaction and mechanism: a 14alpha-methylsteroid + 3 [reduced NADPH-hemoprotein reductase] + 3 O2 = a DELTA14-steroid + formate + 3 [oxidized NADPH-hemoprotein reductase] + 4 H2O (active site structure, structure-function relationship) [Candida albicans, Cryptococcus neoformans, Candida parapsilosis, Aspergillus fumigatus, Trichophyton rubrum, Microsporum canis]
Natural substrates and products: obtusifoliol + [reduced NADPH-hemoprotein reductase] + O2 -> 4alpha-methyl-5alpha-ergost-8,14,24(28)-trien-3beta-ol + formate + [oxidized NADPH-hemoprotein reductase] + H2O (low activity) [Candida albicans, Cryptococcus neoformans, Candida parapsilosis, Aspergillus fumigatus, Trichophyton rubrum, Microsporum canis]
Substrates and products: obtusifoliol + [reduced NADPH-hemoprotein reductase] + O2 -> 4alpha-methyl-5alpha-ergost-8,14,24(28)-trien-3beta-ol + formate + [oxidized NADPH-hemoprotein reductase] + H2O [Candida albicans, Cryptococcus neoformans, Candida parapsilosis, Aspergillus fumigatus, Trichophyton rubrum, Microsporum canis]
Inhibitors (-): (2R,4S)-ketoconazole [Aspergillus fumigatus, Candida albicans, Candida parapsilosis, Cryptococcus neoformans, Microsporum canis, Trichophyton rubrum]; 2-decyl-1,2,3,4-tetrahydroisoquinoline-6,7-diol [Aspergillus fumigatus, Candida albicans, Candida parapsilosis, Cryptococcus neoformans, Microsporum canis, Trichophyton rubrum]; 2-dodecyl-1,2,3,4-tetrahydroisoquinoline-6,7-diol [Aspergillus fumigatus, Candida albicans, Candida parapsilosis, Cryptococcus neoformans, Microsporum canis, Trichophyton rubrum]; 2-octyl-1,2,3,4-tetrahydroisoquinoline-6,7-diol [Aspergillus fumigatus, Candida albicans, Candida parapsilosis, Cryptococcus neoformans, Microsporum canis, Trichophyton rubrum]; fluconazole [Aspergillus fumigatus, Candida albicans, Candida parapsilosis, Cryptococcus neoformans, Microsporum canis, Trichophyton rubrum]; itraconzole [Aspergillus fumigatus, Candida albicans, Candida parapsilosis, Cryptococcus neoformans, Microsporum canis, Trichophyton rubrum]; design of non-azole antifungal lead compounds based on the constructed three-dimensional model of CYP51by coupling structure-based de novo design, overview [Aspergillus fumigatus, Candida albicans, Candida parapsilosis, Cryptococcus neoformans, Microsporum canis, Trichophyton rubrum]; voriconazole [Aspergillus fumigatus, Candida albicans, Candida parapsilosis, Cryptococcus neoformans, Microsporum canis, Trichophyton rubrum]
Subunits: three-dimensional structure analysis: the S1 subsite is the hydrophilic hydrogen-bonding region, the S2 subsite is the hydrophobic region, the S3 subsite is the narrow hydrophobic cleft formed by the residues in the helix B'-meander1 loop and the N-terminus of helix I, the S4 subsite adjacent to the beta6-1/beta1-4 sheet is another important hydrogen-bonding region in the active site, overview [Candida albicans, Cryptococcus neoformans, Candida parapsilosis, Aspergillus fumigatus, Trichophyton rubrum, Microsporum canis]
Temperature optimum: 35 °C (assay at) [Candida albicans, Cryptococcus neoformans, Candida parapsilosis, Aspergillus fumigatus, Trichophyton rubrum, Microsporum canis]
Names used: CYP51 [Candida albicans, Cryptococcus neoformans, Candida parapsilosis, Aspergillus fumigatus, Trichophyton rubrum, Microsporum canis]; lanosterol 14alpha-demethylase [Candida albicans, Cryptococcus neoformans, Candida parapsilosis, Aspergillus fumigatus, Trichophyton rubrum, Microsporum canis]; CYP51 is a member of the cytochrome P450 superfamily [Candida albicans, Cryptococcus neoformans, Candida parapsilosis, Aspergillus fumigatus, Trichophyton rubrum, Microsporum canis]

Kojima, M.; Tagami, T.; Degawa, M. Cloning of chicken lanosterol 14alpha-demethylase (CYP51) cDNA: discovery of a testis-specific CYP51 transcript (2006), Comp. Biochem. Physiol. A, 145A, 383-389.
Organisms: Gallus gallus
Protein: CYP51 (Q0KKP4), CYP51 (Q0KKP5) (CYP51 (Q0KKP4): liver-type enzyme; CYP51 (Q0KKP5): testis-type enzyme)
Source tissue: adrenal gland; cerebellum; cerebrum; heart; kidney; liver; liver (the liver-type enzyme expression is constantly high in mature, 2-year-old male chicken compared to immature, 5-weak-old chickens, overview); lobus opticus; lung; muscle; ovary; small intestine; spleen; testis; testis (expression levels of the testis-specific exon-1-containing gene are highly increased in mature, 2-year-old male chicken compared to immature, 5-weak-old chickens, overview)
Cloning: gene CYP51, DNA and amino acid sequence determination and analysis of the liver enzyme; gene CYP51, DNA and amino acid sequence determination and analysis, the gene contains a testis-specific exon 1, expression levels of the gene in testis are highly increased in mature, 2-year-old male chicken compared to immature, 5-weak-old chickens, overview
Names used: CYP51; lanosterol 14alpha-demethylase

Fink, M.; Acimovic, J.; Rezen, T.; Tansek, N.; Rozman, D. Cholesterogenic lanosterol 14alpha-demethylase (CYP51) is an immediate early response gene (2005), Endocrinology, 146, 5321-5331.
Organisms: Homo sapiens
Protein: gene CYP51
Natural substrates and products: lanosterol + [reduced NADPH-hemoprotein reductase] + O2 -> ? (the enzyme is regulated by cholesterol feedback regulation through sterol regulatory element binding proteins, i.e. SREBPs, regulation mechanisms of enzyme expression, overview)
Substrates and products: lanosterol + [reduced NADPH-hemoprotein reductase] + O2 -> ?
Activators (+): enzyme mRNA is increased by forskolin, cAMP-dependent transactivation of CYP51
Cloning: gene CYP51, the proximal promoter of CYP51 contains a conserved region with clustered regulatory elements: GC box, CRE-like cAMP-response elements, and sterol regulatory element, i.e. SRE, overview, in lipid-rich, and SREBP-poor conditions, the CYP51 mRNA amount drops gradually, the promoter activity is diminished, expression in JEG-3 choriocarcinoma cells and in Hep-G2 hepatocarcinoma cells
Names used: CYP51; lanosterol 14alpha-demethylase

Sun, Q.Y.; Xu, J.M.; Cao, Y.B.; Zhang, W.N.; Wu, Q.Y.; Zhang, D.Z.; Zhang, J.; Zhao, H.Q.; Jiang, Y.Y. Synthesis of novel triazole derivatives as inhibitors of cytochrome P450 14alpha-demethylase (CYP51) (2007), Eur. J. Med. Chem., 20, 1-8.
Organisms: Aspergillus fumigatus, Candida albicans, Candida parapsilosis, Candida tropicalis, Cryptococcus neoformans, Fonsecaea compacta, Nannizzia gypsea, Trichophyton rubrum
Inhibitors (-): 1-(1H-1,2,4-triazol-1-yl)-2-(2,4-difluorophenyl)-3-[4-(2-fluoro-4-amino-phenyl)-piperazin-1-yl]-propan-2-ol [Aspergillus fumigatus, Candida albicans, Candida parapsilosis, Candida tropicalis, Cryptococcus neoformans, Fonsecaea compacta, Nannizzia gypsea, Trichophyton rubrum]; 1-(1H-1,2,4-triazol-1-yl)-2-(2,4-difluorophenyl)-3-[4-(2-fluoro-4-nitrophenyl)-piperazin-1-yl]-propan-2-ol [Aspergillus fumigatus, Candida albicans, Candida parapsilosis, Candida tropicalis, Cryptococcus neoformans, Fonsecaea compacta, Nannizzia gypsea, Trichophyton rubrum]; 2,4-dichloro-N-(4-[4-[2-(2,4-difluoro-phenyl)-2-hydroxy-3-[1H-1,2,4]triazol-1-yl-propyl]-piperazin-1-yl]-3-fluoro-phenyl)-benzamide [Aspergillus fumigatus, Candida albicans, Candida parapsilosis, Candida tropicalis, Cryptococcus neoformans, Fonsecaea compacta, Nannizzia gypsea, Trichophyton rubrum]; 2-bromo-N-(4-[4-[2-(2,4-difluoro-phenyl)-2-hydroxy-3-[1H-1,2,4]triazol-1-yl-propyl]-piperazin-1-yl]-3-fluoro-phenyl)-benzamide [Aspergillus fumigatus, Candida albicans, Candida parapsilosis, Candida tropicalis, Cryptococcus neoformans, Fonsecaea compacta, Nannizzia gypsea, Trichophyton rubrum]; 2-chloro-N-(4-[4-[2-(2,4-difluoro-phenyl)-2-hydroxy-3-[1H-1,2,4]triazol-1-yl-propyl]-piperazin-1-yl]-3-fluoro-phenyl)-benzamide [Aspergillus fumigatus, Candida albicans, Candida parapsilosis, Candida tropicalis, Cryptococcus neoformans, Fonsecaea compacta, Nannizzia gypsea, Trichophyton rubrum]; 3-bromo-N-(4-[4-[2-(2,4-difluoro-phenyl)-2-hydroxy-3-[1H-1,2,4]triazol-1-yl-propyl]-piperazin-1-yl]-3-fluoro-phenyl)-benzamide [Aspergillus fumigatus, Candida albicans, Candida parapsilosis, Candida tropicalis, Cryptococcus neoformans, Fonsecaea compacta, Nannizzia gypsea, Trichophyton rubrum]; 3-chloro-N-(4-[4-[2-(2,4-difluoro-phenyl)-2-hydroxy-3-[1H-1,2,4]triazol-1-yl-propyl]-piperazin-1-yl]-3-fluoro-phenyl)-benzamide [Aspergillus fumigatus, Candida albicans, Candida parapsilosis, Candida tropicalis, Cryptococcus neoformans, Fonsecaea compacta, Nannizzia gypsea, Trichophyton rubrum]; 4-butyl-N-(4-[4-[2-(2,4-difluoro-phenyl)-2-hydroxy-3-[1H-1,2,4]triazol-1-yl-propyl]-piperazin-1-yl]-3-fluoro-phenyl)-benzamide [Aspergillus fumigatus, Candida albicans, Candida parapsilosis, Candida tropicalis, Cryptococcus neoformans, Fonsecaea compacta, Nannizzia gypsea, Trichophyton rubrum]; 4-chloro-N-(4-[4-[2-(2,4-difluoro-phenyl)-2-hydroxy-3-[1H-1,2,4]triazol-1-yl-propyl]-piperazin-1-yl]-3-fluoro-phenyl)-benzamide [Aspergillus fumigatus, Candida albicans, Candida parapsilosis, Candida tropicalis, Cryptococcus neoformans, Fonsecaea compacta, Nannizzia gypsea, Trichophyton rubrum]; 4-tert-butyl-N-(4-[4-[2-(2,4-difluorophenyl)-2-hydroxy-3-[1H-1,2,4]triazol-1-yl-propyl]-piperazin-1-yl]-3-fluoro-phenyl)-benzamide [Aspergillus fumigatus, Candida albicans, Candida parapsilosis, Candida tropicalis, Cryptococcus neoformans, Fonsecaea compacta, Nannizzia gypsea, Trichophyton rubrum]; inhibitory potency, antifungal activity in vivo, and structure-function analysis of 1-(1H-1,2,4-triazol-1-yl)-2-(2,4-difluorophenyl)-3-[(4-substituted phenyl)-piperazin-1-yl]-propan-2-ol derivatives, overview [Aspergillus fumigatus, Candida albicans, Candida parapsilosis, Candida tropicalis, Cryptococcus neoformans, Fonsecaea compacta, Nannizzia gypsea, Trichophyton rubrum]; N-(4-[4-[2-(2,4-difluoro-phenyl)-2-hydroxy-3-[1H-1,2,4]triazol-1-yl-propyl]-piperazin-1-yl]-3-fluoro-phenyl)-2,4-dimethyl-benzamide [Aspergillus fumigatus, Candida albicans, Candida parapsilosis, Candida tropicalis, Cryptococcus neoformans, Fonsecaea compacta, Nannizzia gypsea, Trichophyton rubrum]; N-(4-[4-[2-(2,4-difluoro-phenyl)-2-hydroxy-3-[1H-1,2,4]triazol-1-yl-propyl]-piperazin-1-yl]-3-fluoro-phenyl)-2-methoxy-benzamide [Aspergillus fumigatus, Candida albicans, Candida parapsilosis, Candida tropicalis, Cryptococcus neoformans, Fonsecaea compacta, Nannizzia gypsea, Trichophyton rubrum]; N-(4-[4-[2-(2,4-difluoro-phenyl)-2-hydroxy-3-[1H-1,2,4]triazol-1-yl-propyl]-piperazin-1-yl]-3-fluoro-phenyl)-2-nitro-benzamide [Aspergillus fumigatus, Candida albicans, Candida parapsilosis, Candida tropicalis, Cryptococcus neoformans, Fonsecaea compacta, Nannizzia gypsea, Trichophyton rubrum]
Inhibitors (-): N-(4-[4-[2-(2,4-difluoro-phenyl)-2-hydroxy-3-[1H-1,2,4]triazol-1-yl-propyl]-piperazin-1-yl]-3-fluoro-phenyl)-3,4,5-trimethoxy-benzamide [Aspergillus fumigatus, Candida albicans, Candida parapsilosis, Candida tropicalis, Cryptococcus neoformans, Fonsecaea compacta, Nannizzia gypsea, Trichophyton rubrum]; N-(4-[4-[2-(2,4-difluoro-phenyl)-2-hydroxy-3-[1H-1,2,4]triazol-1-yl-propyl]-piperazin-1-yl]-3-fluoro-phenyl)-3,4-dimethoxy-benzamide [Aspergillus fumigatus, Candida albicans, Candida parapsilosis, Candida tropicalis, Cryptococcus neoformans, Fonsecaea compacta, Nannizzia gypsea, Trichophyton rubrum]; N-(4-[4-[2-(2,4-difluoro-phenyl)-2-hydroxy-3-[1H-1,2,4]triazol-1-yl-propyl]-piperazin-1-yl]-3-fluoro-phenyl)-3,4-dimethyl-benzamide [Aspergillus fumigatus, Candida albicans, Candida parapsilosis, Candida tropicalis, Cryptococcus neoformans, Fonsecaea compacta, Nannizzia gypsea, Trichophyton rubrum]; N-(4-[4-[2-(2,4-difluoro-phenyl)-2-hydroxy-3-[1H-1,2,4]triazol-1-yl-propyl]-piperazin-1-yl]-3-fluoro-phenyl)-3-methoxy-benzamide [Aspergillus fumigatus, Candida albicans, Candida parapsilosis, Candida tropicalis, Cryptococcus neoformans, Fonsecaea compacta, Nannizzia gypsea, Trichophyton rubrum]; N-(4-[4-[2-(2,4-difluoro-phenyl)-2-hydroxy-3-[1H-1,2,4]triazol-1-yl-propyl]-piperazin-1-yl]-3-fluoro-phenyl)-3-methyl-benzamide [Aspergillus fumigatus, Candida albicans, Candida parapsilosis, Candida tropicalis, Cryptococcus neoformans, Fonsecaea compacta, Nannizzia gypsea, Trichophyton rubrum]; N-(4-[4-[2-(2,4-difluoro-phenyl)-2-hydroxy-3-[1H-1,2,4]triazol-1-yl-propyl]-piperazin-1-yl]-3-fluoro-phenyl)-3-trifluoromethyl-benzamide [Aspergillus fumigatus, Candida albicans, Candida parapsilosis, Candida tropicalis, Cryptococcus neoformans, Fonsecaea compacta, Nannizzia gypsea, Trichophyton rubrum]; N-(4-[4-[2-(2,4-difluoro-phenyl)-2-hydroxy-3-[1H-1,2,4]triazol-1-yl-propyl]-piperazin-1-yl]-3-fluoro-phenyl)-4-ethyl-benzamide [Aspergillus fumigatus, Candida albicans, Candida parapsilosis, Candida tropicalis, Cryptococcus neoformans, Fonsecaea compacta, Nannizzia gypsea, Trichophyton rubrum]; N-(4-[4-[2-(2,4-difluoro-phenyl)-2-hydroxy-3-[1H-1,2,4]triazol-1-yl-propyl]-piperazin-1-yl]-3-fluoro-phenyl)-4-isopropyl-benzamide [Aspergillus fumigatus, Candida albicans, Candida parapsilosis, Candida tropicalis, Cryptococcus neoformans, Fonsecaea compacta, Nannizzia gypsea, Trichophyton rubrum]; N-(4-[4-[2-(2,4-difluoro-phenyl)-2-hydroxy-3-[1H-1,2,4]triazol-1-yl-propyl]-piperazin-1-yl]-3-fluoro-phenyl)-4-methoxy-benzamide [Aspergillus fumigatus, Candida albicans, Candida parapsilosis, Candida tropicalis, Cryptococcus neoformans, Fonsecaea compacta, Nannizzia gypsea, Trichophyton rubrum]; N-(4-[4-[2-(2,4-difluoro-phenyl)-2-hydroxy-3-[1H-1,2,4]triazol-1-yl-propyl]-piperazin-1-yl]-3-fluoro-phenyl)-4-methyl-benzamide [Aspergillus fumigatus, Candida albicans, Candida parapsilosis, Candida tropicalis, Cryptococcus neoformans, Fonsecaea compacta, Nannizzia gypsea, Trichophyton rubrum]; N-(4-[4-[2-(2,4-difluoro-phenyl)-2-hydroxy-3-[1H-1,2,4]triazol-1-yl-propyl]-piperazin-1-yl]-3-fluoro-phenyl)-4-nitro-benzamide [Aspergillus fumigatus, Candida albicans, Candida parapsilosis, Candida tropicalis, Cryptococcus neoformans, Fonsecaea compacta, Nannizzia gypsea, Trichophyton rubrum]; N-(4-[4-[2-(2,4-difluoro-phenyl)-2-hydroxy-3-[1H-1,2,4]triazol-1-yl-propyl]-piperazin-1-yl]-3-fluoro-phenyl)-4-pentyl-benzamide [Aspergillus fumigatus, Candida albicans, Candida parapsilosis, Candida tropicalis, Cryptococcus neoformans, Fonsecaea compacta, Nannizzia gypsea, Trichophyton rubrum]; N-(4-[4-[2-(2,4-difluoro-phenyl)-2-hydroxy-3-[1H-1,2,4]triazol-1-yl-propyl]-piperazin-1-yl]-3-fluoro-phenyl)-4-propyl-benzamide [Aspergillus fumigatus, Candida albicans, Candida parapsilosis, Candida tropicalis, Cryptococcus neoformans, Fonsecaea compacta, Nannizzia gypsea, Trichophyton rubrum]; N-(4-[4-[2-(2,4-difluoro-phenyl)-2-hydroxy-3-[1H-1,2,4]triazol-1-yl-propyl]-piperazin-1-yl]-3-fluoro-phenyl)-4-trifluoromethoxy-benzamide [Aspergillus fumigatus, Candida albicans, Candida parapsilosis, Candida tropicalis, Cryptococcus neoformans, Fonsecaea compacta, Nannizzia gypsea, Trichophyton rubrum]
Inhibitors (-): N-(4-[4-[2-(2,4-difluoro-phenyl)-2-hydroxy-3-[1H-1,2,4]triazol-1-yl-propyl]-piperazin-1-yl]-3-fluorophenyl)-2-fluoro-benzamide [Aspergillus fumigatus, Candida albicans, Candida parapsilosis, Candida tropicalis, Cryptococcus neoformans, Fonsecaea compacta, Nannizzia gypsea, Trichophyton rubrum]; N-(4-[4-[2-(2,4-difluoro-phenyl)-2-hydroxy-3-[1H-1,2,4]triazol-1-yl-propyl]-piperazin-1-yl]-3-fluorophenyl)-2-methyl-benzamide [Aspergillus fumigatus, Candida albicans, Candida parapsilosis, Candida tropicalis, Cryptococcus neoformans, Fonsecaea compacta, Nannizzia gypsea, Trichophyton rubrum]; N-(4-[4-[2-(2,4-difluoro-phenyl)-2-hydroxy-3-[1H-1,2,4]triazol-1-yl-propyl]-piperazin-1-yl]-3-fluorophenyl)-4-fluoro-benzamide [Aspergillus fumigatus, Candida albicans, Candida parapsilosis, Candida tropicalis, Cryptococcus neoformans, Fonsecaea compacta, Nannizzia gypsea, Trichophyton rubrum]; N-(4-[4-[2-(2,4-difluoro-phenyl)-2-hydroxy-3-[1H-1,2,4]triazol-1-yl-propyl]-piperazin-1-yl]-3-fluorophenyl)-benzamide [Aspergillus fumigatus, Candida albicans, Candida parapsilosis, Candida tropicalis, Cryptococcus neoformans, Fonsecaea compacta, Nannizzia gypsea, Trichophyton rubrum]
Names used: CYP51 [Candida albicans, Candida tropicalis, Cryptococcus neoformans, Candida parapsilosis, Aspergillus fumigatus, Trichophyton rubrum, Nannizzia gypsea, Fonsecaea compacta]; cytochrome P450 14alpha-demethylase [Candida albicans, Candida tropicalis, Cryptococcus neoformans, Candida parapsilosis, Aspergillus fumigatus, Trichophyton rubrum, Nannizzia gypsea, Fonsecaea compacta]

Lepesheva, G.I.; Zaitseva, N.G.; Nes, W.D.; Zhou, W.; Arase, M.; Liu, J.; Hill, G.C.; Waterman, M.R. CYP51 from Trypanosoma cruzi: a phyla-specific residue in the B helix defines substrate preferences of sterol 14alpha-demethylase (2006), J. Biol. Chem., 281, 3577-3585.
Organisms: Trypanosoma cruzi
Protein: CYP51 (Q7Z1V1) (gene CYP51)
Reaction and mechanism: a 14alpha-methylsteroid + 3 [reduced NADPH-hemoprotein reductase] + 3 O2 = a DELTA14-steroid + formate + 3 [oxidized NADPH-hemoprotein reductase] + 4 H2O (reaction mechanism, phyla-specific residues in CYP51)
Natural substrates and products: 24,25-dihydrolanosterol + [reduced NADPH-hemoprotein reductase] + O2 -> ?; 24-methylenedihydrolanosterol + [reduced NADPH-hemoprotein reductase] + O2 -> ?; lanosterol + [reduced NADPH-hemoprotein reductase] + O2 -> ?; norlanosterol + [reduced NADPH-hemoprotein reductase] + O2 -> ? (i.e. 4alpha,4alpha-dimethylcholesta-8,24-dien-3beta-ol); obtusifoliol + [reduced NADPH-hemoprotein reductase] + O2 -> 4alpha-methyl-5alpha-ergost-8,14,24(28)-trien-3beta-ol + formate + [oxidized NADPH-hemoprotein reductase] + H2O (preferred substrate)
Substrates and products: substrate specificity, the Trypanosoma cruzi enzyme prefers C4-dimethylsterols substrates, overview
Metals and ions: Iron (a heme iron, DELTA78 double bond location is more favorable for coordination of the amino nitrogen to the heme iron)
Inhibitors (-): 14alpha-aminomethyl-lanosterol derivatives (competitive); fluconazole (and analogues); inhibition kinetics and mechanism
Specific activity: substrate specificities of recombinant wild-type and mutant I105F enzymes, overview
Localisation: membrane
Variants: I105F (sited-directed mutagenesis, exchange of the animal/fungi-like I105 B' helix residue for the F105 found in this position in all plant and the other six CYP51 sequences from Trypanosomatidae dramatically alters the mutant substrate specificity, activity with C4-methylsterol substrate is 3.5fold reduced and activity with norlanosterol and obtusifoliol is increased 150fold and 60fold, respectively, overview)
Cloning: gene CYP51, DNA and amino acid sequence determination and analysis, sequence comparisons, phylogenetic analysis, expression of His-tagged enzyme in Escherichia coli
Purification: recombinant His-tagged enzyme from Escherichia coli by nickel affinity chromatography, and anion and cation exchange chromatography
Application: medicine (the enzyme is a potential drug target for treatment of Chagas disease)
Names used: CYP51; sterol 14alpha-demethylase